Relations of Homo sapiens XCL1 in Comparative Toxicogenomics Database, through Pathway Commons
Gene-to-gene relations here were derived automatically, often by joining two papers through a shared chemical. They need not mean that one gene acts on the other.

XCL1 has its expression controlled by TP53 [PMID 31953984].
XCL1 is affected by 17beta-estradiol [PMID 17404688]; Flavonoids analog [PMID 15465739, 18035473]; N(alpha)-methyl-L-tryptophan [PMID 31054353]; arsenite(3-) [PMID 22959463]; benzo[a]pyrene [PMID 27901495]; bortezomib [PMID 20977926]; cadmium atom [PMID 24376830]; calcitriol [PMID 16002434]; cisplatin [PMID 21791302]; decabromodiphenyl ether [PMID 24834073]; diepoxybutane [PMID 31953984]; diuron [PMID 35967413]; entinostat [PMID 27188386]; microcystin-LR [PMID 33474710]; nickel atom [PMID 25583101]; panobinostat [PMID 21791302]; polyphenol [PMID 15465739]; progesterone [PMID 17404688, 21540246]; silicon dioxide [PMID 23806026]; trichostatin A [PMID 24935251]; valproic acid [PMID 23179753, 26272509]; vorinostat [PMID 27188386].